One subsystem of Ankrah2021 - Genome scale metabolic model of Drosophila gut microbe Acetobacter fabarum (BioModels MODEL2002040002), a genome-scale metabolic model of Acetobacter fabarum: 4 reactions and 3 genes.

1. Nitric oxide dioxygenase, EC 1.14.12.17
   NADH + 2 Nitric oxide + 2 O2 → H+ + NAD+ + 2 Nitrate  (cytoplasm)
   Genes: HK20_01830

2. Nitrate reductase (Ubiquinol-8) (periplasm), EC 1.7.5.1
   2 H+ [cytoplasm] + Nitrate [cytoplasm] + Ubiquinol-8 [cytoplasm] → H2O [cytoplasm] + 2 H+ [periplasm] + Nitrite [cytoplasm] + Ubiquinone-8 [cytoplasm]
   Genes: HK20_05275

3. Nitrite Reductase (NADH), EC 1.7.1.4
   5 H+ + 3 NADH + Nitrite → 2 H2O + 3 NAD+ + Ammonium  (cytoplasm)
   Genes: HK20_05270 and HK20_05275

4. Nitric oxide dioxygenase, EC 1.14.12.17
   NADPH + 2 Nitric oxide + 2 O2 → H+ + NADP+ + 2 Nitrate  (cytoplasm)
   Genes: HK20_01830

Subsystem: Nitrogen metabolism